Possible Homo sapiens genes, matched automatically to the figure's text: EGF, SMAD2, SMAD3, SMAD4, CDH2, COL1A1

Caption: The molecular mechanisms of epithelial-mesenchymal transition. Alveolar type 2 (AT2) epithelial cells undergo epithelial-mesenchymal transition (EMT), transforming into myofibroblasts, with increased expression of N-cadherin, α-smooth muscle actin (α-SMA), fibronectin, and vimentin. Transforming growth factor-β (TGF-β), fibroblast growth factors (FGFs), epidermal growth factors (EGFs), and the Wnt/β-catenin signaling pathway can initiate EMT. EMT can also be initiated by extracellular transcription factors or activated signaling pathways. In the Smad-dependent pathway, activated TGF-β phosphorylates Smad 2/3 transcription factors in the cytoplasm, inducing the expression of target genes such as α-SMA and COL1A1. Non-Smad pathways such as the MAPK/ERK, TAK1/JNK, PI3K/AKT pathways, can also be activated to promote cytoskeletal remodeling and β-catenin nuclear translocation during the process of EMT
Paper: Alveolar epithelial cell dysfunction and epithelial-mesenchymal transition in pulmonary fibrosis pathogenesis. Caopei Zheng, et al. Front Mol Biosci. 2025;12(NA). PMC12058482, F3
Pathway figure: Molecular mechanisms of epithelial-mesenchymal transition
